A KEGG ortholog group

## Pathways
  MAPK signaling pathway - plant (map04016)
  Plant hormone signal transduction (map04075)

This ortholog is ethylene-insensitive protein 2.
KEGG ortholog K14513
Symbol: EIN2

## Genes in model organisms
  Arabidopsis thaliana (thale cress): EIN2
  Oryza sativa japonica (Japanese rice): 136357290, 136357296, 4333824, EIN2, 4342433

## Cross-references
  TC: 2.A.55

## References
  Bisson MM et al. EIN2, the central regulator of ethylene signalling, is localized at the ER membrane where it interacts with the ethylene receptor ETR1. Biochem J 424:1-6 (2009) doi:10.1042/BJ20091102
  Alonso JM et al. EIN2, a bifunctional transducer of ethylene and stress responses in Arabidopsis. Science 284:2148-52 (1999) doi:10.1126/science.284.5423.2148
